A KEGG ortholog group

## Pathways
- Quorum sensing (map02024)

This ortholog is response regulator aspartate phosphatase F.
KEGG ortholog K06364
Symbol: rapF
EC: 3.1.-.-

## Genes in model organisms
- Bacillus subtilis subsp. subtilis 168: rapF
